Organism: Mycobacterium tuberculosis H37Rv
Source: CoryneRegNet 7

Repressed targets (2):
- Rv1954c, hypothetical protein: experimental (Minch et al. 2015), PMID 25581030
- Rv2219A, membrane protein: site GATTCCGGCTTCGGCCT, experimental (Minch et al. 2015), PMID 25581030

Regulon: higA regulon
Regulator gene: Rv1956, antitoxin HigA
